Ikzf1: innate immunity interactions
Curated in InnateDB. Organism: Mus musculus.

- Ikzf1 interacts with Cd4 (physical association; Cd4 dna). chromatin immunoprecipitation assays, thymocyte, PMID 17980631
- Ikzf1 interacts with Gzmb (physical association). electrophoretic mobility shift assay, splenocyte, PMID 8663264; unspecified method, PMID 8663264
- Ikzf1 interacts with Ldb1 (physical association; Ikzf1 dna). chromatin immunoprecipitation assay, bone marrow, PMID 21186366
- Ikzf1 interacts with Malt1 (physical association; Malt1 dna). unspecified method, precursor B cell, bone marrow cell, PMID 24509509
- Ikzf1 interacts with Nkd2 (physical association; Nkd2 dna). unspecified method, precursor B cell, bone marrow cell, PMID 24509509
- Ikzf1 interacts with Nos2 (physical association; Nos2 dna). chromatin immunoprecipitation assays, macrophage, ascites, PMID 18818879
- Ikzf1 interacts with Syt13 (physical association; Syt13 dna). unspecified method, double-positive, alpha-beta thymocyte, bone marrow cell, PMID 24509509
- Ikzf1 interacts with Tal1 (physical association; Tal1 dna, Ikzf1 dna). chromatin immunoprecipitation assay, bone marrow, PMID 21186366
- Phosphorylation of Ikzf1 by Btk (phosphorylation reaction; Btk as enzyme, Ikzf1 as enzyme target). protein kinase assay, PMID 23977012
- Tet2 interacts with Ikzf1 (physical association). coimmunoprecipitation, dendritic cell, bone marrow, PMID 26287468